Pathway figure: Plasma Metabolic and Lipidomic Fingerprinting of Individuals with Increased Intestinal Permeability
Paper: Plasma Metabolic and Lipidomic Fingerprinting of Individuals with Increased Intestinal Permeability. Rohan M. Shah, et al. Metabolites. 2022 Apr;12(4):302. PMC9026773, F6

Caption: Curated metabolic pathway of key metabolism changes in IP subjects. Note, purple-colored metabolites are significant metabolites/putative biomarkers that are higher in IP subjects vs. healthy subjects; yellow-colored metabolites are significant metabolites/putative biomarkers that are lower in IP subjects vs. healthy subjects. Key metabolic pathways of interest identified from the pathway enrichment and impact analysis are annotated in pink (energy metabolism), green (nucleotide metabolism), or blue (amino acid metabolism).
